Reaction: D-glucose (MNXM1364061) + genistein (MNXM1476) = Genistein 7-O-glucoside (MNXM54863) + H2O (WATER)
Not balanced or not checked.
Compounds:
- D-glucose (MNXM1364061; chebi:4167), C6H12O6, charge 0, SMILES OC[C@H]1OC(O)[C@H](O)[C@@H](O)[C@@H]1O
- genistein (MNXM1476; chebi:74224), C15H9O5, charge -1, SMILES O=C1C(C2=CC=C(O)C=C2)=COC2=C1C(O)=CC([O-])=C2
- Genistein 7-O-glucoside (MNXM54863; sabiorkM:27640), C26H28O14, charge 0, SMILES O=C1C(C2=CC=C(O[C@@H]3OC[C@](O)(CO)[C@H]3O)C=C2)=COC2=CC(O[C@@H]3O[C@H](CO)[C@@H](O)[C@H](O)[C@H]3O)=CC(O)=C12
- H2O (WATER; mnx:WATER), H2O, charge 0, SMILES [H]O[H]

The same reaction in each source database:
- SABIO-RK: H2O + Genistein 7-O-glucoside = D-Glucose + Genistein

Names: glycosylceramidase
EC numbers: 3.2.1.62 (glycosylceramidase)
Source identifiers: SABIO-RK 12362
MetaNetX MNXR131259
